APH1A: innate immunity interactions
Curated in InnateDB. Organism: Homo sapiens.

- CXCR1 interacts with APH1A (physical association). bioluminescence resonance energy transfer, epithelial cell, embryonic kidney cell line, PMID 24914212; coimmunoprecipitation, fibroblast, kidney, PMID 24914212